Complex: trm8-trm82 tRNA (guanine-N(7)-)-methyltransferase
Organism: Saccharomyces cerevisiae S288C
Complex Portal accession: CPX-1632
Also called: Trm8-Trm81 complex; tRNA(m7G46)-methyltransferase
Assembly: Heterodimer

Required for 7-methylguanosine modification (m7G46) of tRNA. The m7G46 modification is required to prevent tRNA levels decay in a rapid tRNA degradation pathway.

Gene Ontology: tRNA methyltransferase complex (GO:0043527); tRNA methylation (GO:0030488); tRNA (guanine-N7-)-methyltransferase activity (GO:0008176); tRNA binding (GO:0000049); S-adenosyl-L-methionine binding (GO:1904047)

Components:
- TRM82 (tRNA (guanine-N(7)-)-methyltransferase non-catalytic subunit TRM82, UniProt Q03774), 1 copy
- TRM8 (tRNA (guanine-N(7)-)-methyltransferase, UniProt Q12009), 1 copy

EC: 2.1.1.33
PDB structures: 2VDU
Evidence: physical interaction evidence used in manual assertion (ECO:0000353); intact:EBI-799824
References: PMID 18184583